Reaction: cycloeucalenol + formate + NADP(+) + 2 H2O = 2 O2 + 24-Methylenecycloartanol + NADPH
Not balanced or not checked.
Compounds:
- cycloeucalenol (MNXM3001; chebi:16653), C30H50O, charge 0, SMILES C=C(CC[C@@H](C)[C@H]1CC[C@@]2(C)[C@@H]3CC[C@H]4[C@H](C)[C@@H](O)CC[C@@]45C[C@@]35CC[C@]12C)C(C)C
- formate (MNXM39; chebi:15740), CHO2, charge -1, SMILES [H]C(=O)[O-]
- NADP(+) (MNXM5; chebi:58349), C21H25N7O17P3, charge -3, SMILES NC(=O)C1=CC=C[N+]([C@@H]2O[C@H](COP(=O)([O-])OP(=O)([O-])OC[C@H]3O[C@@H](N4C=NC5=C4N=CN=C5N)[C@H](OP(=O)([O-])[O-])[C@@H]3O)[C@@H](O)[C@H]2O)=C1
- H2O (WATER; mnx:WATER), H2O, charge 0, SMILES [H]O[H]
- O2 (MNXM735438; chebi:15379), O2, charge 0, SMILES O=O
- 24-Methylenecycloartanol (MNXM737017; biggM:menecyart)
- NADPH (MNXM738702; chebi:57783), C21H26N7O17P3, charge -4, SMILES NC(=O)C1=CN([C@@H]2O[C@H](COP(=O)([O-])OP(=O)([O-])OC[C@H]3O[C@@H](N4C=NC5=C4N=CN=C5N)[C@H](OP(=O)([O-])[O-])[C@@H]3O)[C@@H](O)[C@H]2O)C=CC1

The same reaction in each source database:
- BiGG: Formate + 2 H2O H2O + Nicotinamide adenine dinucleotide phosphate + Cycloeucalenol = 2 H+ + Nicotinamide adenine dinucleotide phosphate - reduced + 2 O2 O2 + 24-Methylenecycloartanol

Names: Cycloeucalenol synthase

Source identifiers: BiGG CYEUOLS
MetaNetX MNXR96960
